Enterobacterial common antigen biosynthesis in Shigella boydii serotype 4 (strain Sb227)

Class: Bacterial outer membrane biogenesis

Member: TDP-N-acetylfucosamine:lipid II N-acetylfucosaminyltransferase, gene wecF (SBO_3804), UniProt Q31UJ1, EC 2.4.1.325
  beta-D-ManNAcA-(1->4)-alpha-D-GlcNAc-di-trans,octa-cis-undecaprenyl diphosphate + dTDP-4-acetamido-4,6-dideoxy-alpha-D-galactose = alpha-D-FucNAc4-(1->4)-beta-D-ManNAcA-(1->4)-D-GlcNAc-undecaprenyl diphosphate + dTDP + H(+) [RHEA:28759]
  Location: Cell inner membrane; Peripheral membrane protein
  Function: Catalyzes the synthesis of Und-PP-GlcNAc-ManNAcA-Fuc4NAc (Lipid III), the third lipid-linked intermediate involved in ECA synthesis.
  Evidence for the pathway: by sequence model
Member: UDP-N-acetyl-D-mannosaminuronic acid transferase, gene wecG (SBO_3806), UniProt Q31UI9, EC 2.4.1.180
  UDP-N-acetyl-alpha-D-mannosaminouronate + N-acetyl-alpha-D-glucosaminyl-di-trans,octa-cis-undecaprenyl diphosphate = beta-D-ManNAcA-(1->4)-alpha-D-GlcNAc-di-trans,octa-cis-undecaprenyl diphosphate + UDP + H(+) [RHEA:28366]
  Evidence for the pathway: by sequence model
Member: Probable ECA polymerase, gene wzyE (SBO_3805), UniProt Q31UJ0
  Location: Cell inner membrane; Multi-pass membrane protein
  Function: Probably involved in the polymerization of enterobacterial common antigen (ECA) trisaccharide repeat units.
  Evidence for the pathway: by sequence model
